geranylgeranyl-Chlorophyllide a (cpd30328) in ModelSEED biochemistry

Formed in:
- Geranylgeranyl diphosphate + Chlorophyllide <=> PPi + H+ + geranylgeranyl-Chlorophyllide a (rxn35380)
Consumed in:
- 3 NADPH + 3 H+ + geranylgeranyl-Chlorophyllide a <=> 3 NADP + Chlorophyll a (rxn35394)